COPS7A: innate immunity interactions
Curated in InnateDB. Organism: Homo sapiens.

COPS7A interacts with NEDD8 (physical association). affinity chromatography technology, PMID 21145461; affinity chromatography technology, PMID 16503656; anti tag coimmunoprecipitation, epithelial cell, embryonic kidney cell line, PMID 21145461
Complex of 8 interactors (physical association). chromatography technology, myeloblast, promyelocytic leukemia cell line, PMID 9535219
NOD1 physically interacts with COPS7A (physical interaction). anti tag coimmunoprecipitation, kidney cell line, PMID 17337451